# Opitz-GBBB syndrome
KEGG disease H00583
Category: Congenital malformation

Opitz GBBB syndrome is a pleiotropic genetic disorder characterized by hypertelorism, hypospadias, and additional midline defects. This syndrome was originally described as two distinct entities, the BBB syndrome with cleft lip, palate and mental retardation, and the G-syndrome characterized by gastrointestinal anomalies. Subsequently, both syndromes were merged and reclassified as Opitz GBBB syndrome. There are two forms of Opitz GBBB syndrome, which are distinguished by their genetic causes and patterns of inheritance. The X-linked form is caused by a mutation in the gene MID1 that encodes an ubiquitin ligase that targets phosphatase 2A for degradation. Autosomal dominant form results from a deletion at chromosome 22q11.2.

## Genes
* (GBBB1) MID1 (midline 1)

## Pathways
* Ubiquitin mediated proteolysis (hsa04120)

## Classification
* Human diseases in ICD-11 classification > 20 Developmental anomalies > Multiple developmental anomalies or syndromes > LD2F  Syndromes with multiple structural anomalies, without predominant body system involvement

## Cross-references
* ICD-11: LD2F.1Y
* MeSH: C567932
* OMIM: 300000

## References
* Schweiger S and Schneider R. The MID1/PP2A complex: a key to the pathogenesis of Opitz BBB/G syndrome. Bioessays 25:356-66 (2003) doi:10.1002/bies.10256
* De Falco F et al. X-linked Opitz syndrome: novel mutations in the MID1 gene and redefinition of the clinical spectrum. Am J Med Genet A 120A:222-8 (2003) doi:10.1002/ajmg.a.10265
